EC 3.2.1.82: exo-poly-alpha-digalacturonosidase

Reaction catalysed:
- [(1->4)-alpha-D-galacturonosyl](n) + H2O = alpha-D-galacturonosyl-(1->4)-D-galacturonate + [(1->4)-alpha-D-galacturonosyl](n-2)
Other names: exo-poly-alpha-galacturonosidase; exopolygalacturanosidase
Comments:
- The enzyme, characterized from bacteria, hydrolyzes the second alpha-1,4-glycosidic bond from the non-reducing end of polygalacturonate, releasing digalacturonate.
Class: Hydrolases (EC 3.-.-.-) > Glycosylases (EC 3.2.-.-) > Glycosidases, i.e. enzymes hydrolyzing O- and S-glycosyl compounds (EC 3.2.1.-)
Rhea reactions: [(1->4)-alpha-D-galacturonosyl](n) + H2O = alpha-D-galacturonosyl-(1->4)-D-galacturonate + [(1->4)-alpha-D-galacturonosyl](n-2) (RHEA:56232)

Swiss-Prot proteins (1 in 1 organisms):
- Dickeya chrysanthemi (Pectobacterium chrysanthemi) (Erwinia chrysanthemi): pehX (P15922)
